Possible Homo sapiens genes, matched automatically to the figure's text: KEAP1, MAF, DHFR, MTHFR, HLA-DRB1

Caption: Regulation of the erythroid-related-nuclear-factor-2 (NRF2) pathway mediated by physical exercise. (A) Under basal conditions, cytosolic NRF2 is maintained at low levels by ubiquitin-mediated proteasomal degradation. (B) Electrophilic stress and NRF2 phosphorylation can induce NRF2 nuclear translocation and further interaction of the transcription factor with the antioxidant-responsive element (ARE). The interaction with ARE mediates the transcriptional activation of many genes encoding phase II drug-metabolizing and antioxidant enzymes, or proteins that will enhance mitochondrial activity and number, and promote an anti-inflammatory status. (C) Signaling pathways activated by physical exercise. The regular practice of physical exercise positively regulates NRF2 nuclear translocation, the synthesis of tetrahydrobiopterin (BH4) and epigenetic modifications, including DNA methylation. DNA methylation could be the result of an interplay among methionine, folate and BH4 pathways. Folate is transformed into tetrahydrofolate (THF) by the enzyme dihydrofolate reductase (DHFR), the same enzyme that catalyzes the reduction of dihydrobiopterin (BH2) into BH4 in the BH4 biosynthetic pathway. THF is transformed to 5-methyltetrahydrofolate (5-MTF) by MTHFR and converted back to THF by methionine synthase (MS), allowing the methylation of homocysteine to methionine. The latter is then transformed into S-adenoslymethionine (SAM), which can donate a methyl group for DNA methylation, leading to the formation of S-adenosylhomocysteine (SAH) and methylated DNA. The enzymes involved in DNA methylation are DNA methyltransferases (DNMTs), which transfer the methyl group from SAM to DNA, leading to methylation of the promoter region of KEAP1 gene, decreasing its expression and favoring NRF2 translocation. In addition, the hypermethylation of the promoter region of the ASC gene and NFkB, which encode proteins involved in promoting an anti-inflammatory status, will promote an anti-inflammatory environment.
Paper: Physical-Exercise-Induced Antioxidant Effects on the Brain and Skeletal Muscle. Jennyffer Souza, et al. Antioxidants (Basel). 2022 May;11(5):826. PMC9138070, F1
Pathway figure: Physical-Exercise-Induced Antioxidant Effects on the Brain and Skeletal Muscle
